Engineered Ganoderma‐derived extracellular vesicle synthesis and its application in the treatment of WD with reproductive dysfunction
Oral Engineered Extracellular Vesicles Based on Ion Exchange Strategy for Multipronged Management of Wilson's Disease Complicated with Reproductive Dysfunction Therapy. Tingting Wang, et al. Adv Sci (Weinh). 2025 Oct;12(38). PMC12520522, S1

Schematic illustration of engineered Ganoderma‐derived extracellular vesicle synthesis and its application in the treatment of WD with reproductive dysfunction. Fusion of GEVs enriched β‐glucan extracted from the ganoderma and KZCNs prepared with self‐assembling technique to obtain hybrid CZGE. After oral intragastric administration, GEVs rich in β‐glucan specifically penetrated the IEB and BBB. Meanwhile, the Kiss‐10 peptide immobilized on the surface of CZGE was recognized and captured by the GPR54 receptor of GnRH neurons. The Zn‐Cur released in the high intracellular copper environment was subsequently replaced by Cu‐Cur and free Zn2+. The former can effectively reduce in‐copper and neuroinflammation through the Nrf2‐NLRP3 pathway, and the latter can block ex‐copper influx through activation of ZnT1. Consequently, it promoted the hormone secretion function of GnRH neurons, thus restoring reproductive dysfunction via the HPT axis in WD model mouse

Candidate Homo sapiens genes, from OCR of the figure and alias matching: KISS1R, MICE, GNRH1, GNRH2, CLEC7A, NLRP3, GABPA, NFE2L2, IL4, SLC30A1, IL6, TNF, GSDMD, IL10, IL18
